Organism: Homo sapiens

Causal relations, from stimulus to outcome:
- ITGAM (Integrin alpha-M) up-regulates ICAM1 by binding.
  Evidence (PMID 23994464; Homo sapiens): Before leaving the vessel lumen, neutrophils crawl on the endothelium, primarily using cell surface Mac-1 integrins binding to endothelial ICAM-1.
- SELPLG (P-selectin glycoprotein ligand 1) up-regulates SELE by binding.
  Evidence (PMID 9024699; Homo sapiens, neutrophil): PSGL-1 was shown to mediate rolling of human neutrophils on p- and e-selectin in vitro.
- SELPLG up-regulates SELP by binding.
  Evidence (PMID 9129046; Homo sapiens, neutrophil, breast cancer cell, lung cancer cell, ovary): The major ligand for p-selectin on leukocytes is p-selectin glycoprotein ligand-1 (PSGL-1)
  Evidence (PMID 23994464; Homo sapiens, neutrophil): This steady-state rolling is primarily mediated by the interaction of endothelial P-selectins with their neutrophil glycoprotein counterreceptors, primarily PSGL-1.
- ICAM1 (Intercellular adhesion molecule 1) up-regulates Chemotaxis (phenotype) (indirect).
  Evidence (PMID 23994464; Homo sapiens): Before leaving the vessel lumen, neutrophils crawl on the endothelium, primarily using cell surface Mac-1 integrins binding to endothelial ICAM-1. After finding the place for transmigration, neutrophils migrate to the interstitium through transcellular or paracellular routes and begin chemotaxing towards the site of infection/inflammation within the perivascular and interstitial space.
- SELE (E-selectin) up-regulates ITGAL (indirect).
  Evidence (PMID 23994464; Homo sapiens, neutrophil): This deceleration is due to the expression of E-selectins on the inflamed endothelium which provides increased number of binding sites for PSGL-1 and also triggers an intermediate-affinity conformational state of the beta2-integrin LFA-1 on neutrophils.
- ITGAL (Integrin alpha-L) up-regulates ICAM1 by binding.
  Evidence (PMID 23994464; Homo sapiens, neutrophil): This leads to further neutrophil-endothelial cell interactions through the binding of LFA-1 to its endothelial counterreceptor ICAM-1 during the slow rolling phase

Genes: ICAM1, ITGAL, ITGAM, SELE, SELP, SELPLG

Pathway: Neutrophils: Adhesion and migration
SIGNOR pathway: SIGNOR-NeutroAMView

The neutrophils extravasation process is mediated by a multistep cascade of neutrophil adhesion to, and transmigration through, the vessel wall. Under resting conditions, neutrophils make temporary, reversible contactswith the endothelium which leads to a characteristic rolling phenomenon. This steady-state rolling is primarily mediated by the interaction of endothelial P-selectins with their neutrophil glycoprotein counterreceptors. The deceleration of neutrophils (slow rolling phase) is due to the expression of E-selectins on the inflamed endothelium.